Organism: Homo sapiens
Category: Metabolic

Compounds and other labels in the diagram:
Amino acids; Protein

Pathway: Abatacept Drug Metabolism (SMP0127806)